Organism: Homo sapiens

Steps in order:

Step 1: Binding
Equation: IP3 receptor [integral component of endoplasmic reticulum membrane] + IP3 [extrinsic component of cytoplasmic side of plasma membrane] => IP3:IP3 receptor {form 1} [endoplasmic reticulum]
Where:
  IP3 receptor (as a complex) = complex of 4 IP3 receptor
  IP3 receptor: any of ITPR1, ITPR3
  IP3 = 1D-myo-inositol 1,4,5-trisphosphate
  IP3:IP3 receptor {form 1} = complex of IP3 receptor, IP3
PMID: 11752597, 15343367, 12461567, 11672421, 15023366
Leads to: step 2

Step 2: Translocation
Equation: calcium ion [extrinsic component of endoplasmic reticulum membrane] => calcium ion [cytosol]
Regulated by: IP3 receptor [integral component of endoplasmic reticulum membrane]
Where:
  calcium ion = calcium(II)
PMID: 11752597, 15343367, 12461567, 11672421

Members (2): ITPR1, ITPR3

These steps make up the pathway: Cytosolic calcium ion concentration elevation (through IP3 receptor) ( GPCR signaling (G alpha q) )
INOH (Pathway Commons 12) P95; GO: obsolete positive regulation of cytosolic calcium ion concentration involved in phospholipase C-activating G protein-coupled signaling pathway (GO:0051482)

PMID: 11752597